L-threonine biosynthesis in Burkholderia orbicola (strain MC0-3)

Class: Amino-acid biosynthesis

Sub-pathway: L-threonine from L-aspartate
Step 4 of 5: Homoserine kinase, gene thrB (Bcenmc03_3660), UniProt B1K3U1, EC 2.7.1.39
  L-homoserine + ATP = O-phospho-L-homoserine + ADP + H(+) [RHEA:13985]
  Evidence for the pathway: by sequence model
